MNXR137370: Transport of glucosamine, extracellular

Reaction: PMF (MNXM01) [side 1] + Glucosamine (MNXM735659) [side 1] = PMF (MNXM01) [side 2] + Glucosamine (MNXM735659) [side 2]
Mass and charge balanced. Transport between compartments.
Compounds:
- PMF (MNXM01; mnx:PMF), H, charge 1, SMILES [H+]
- Glucosamine (MNXM735659; seedM:cpd01247)

The same reaction in each source database:
- ModelSEED rxn13128 (Transport of glucosamine, extracellular; Transport of glucosamine; U162): H+ [outside] + Glucosamine [outside] = H+ [inside] + Glucosamine [inside]
